Pathway figure: Network analysis using key molecules in VL pathogenesis
Paper: Vitiligo blood transcriptomics provides new insights into disease mechanisms and identifies potential novel therapeutic targets. Rama Dey-Rao, et al. BMC Genomics. 2017;18:109. PMC5273810, F6
Text mining of the figure suggests these Homo sapiens genes: PTPN6, SUZ12, BRD4, MYC, GSK3B, FRS2, ADAM9, MAP2K1, TRAF2, TRAF6, E2F2, ILK, FGFR2, SH3BP2, SYK, SOX2, CBX2, PLCB3, LYN, E2F3, NANOG, DNMT1, TAB2, CREB1, EGFR, SP1, PTEN, JUN, IGF1, JAK1, FGF4, GRB2, SOCS1, CAT, XIAP, IRF1, IRF8, FGF9, HGF, CDK2, RUNX2, LIF, IFNG, STAT3, FADD, STAT1, HRAS, JAK2, HIF1A, TRADD, IL13RA2, ZAP70, IRS1, STAT6, IL4R, PRKCD

Caption: Network analysis using key molecules in VL pathogenesis. We prioritized five DEGs (STAT1, MYC, PRKCD, PTPN6, and FGFR2) based on combined transcriptional- (VL-blood and skin) as well as in silico bioinformatics-based analyses. These 5 molecules/proteins were used as seed nodes to construct a network using the shortest path algorithm with a 2-step connection. Proteins are ordered according to their cellular localization from left to right. All five prioritized molecules are reaction hubs (blue ovals) where curated interactions are observed with both positive (green lines) and negative effects (red lines) directly to and from (direction of arrow) the hubs with several objects in the VL-blood profile as well as the larger human proteome database. (a) Portions of several canonical pathways are included in the network (in cyan), (b) a few canonical pathway portions have been traced including PTPN6-MYC-ELK1, Collagen 1-alpha11/beta1integrin-MYC, PTPN6-JAK2-BCL2 (in magenta) that are involved in immune regulation and inflammation and others such as CASP8-Cytochrome c-CASP9, Apo2L-DR5-BAX (in orange), are associated with apoptosis and survival. Gene expression data from both VL-blood and skin profiles are overlaid on the same network. The up- and down-stream interactions revealed by our network analyses may be leveraged to assess and validate functional consequences of targeting the 5 molecules by therapeutic drugs in future investigations. See Fig. for legend
